A compound

Properties
Formula: C4H9O7P
Exact mass: 200.0086
Mol weight: 200.08

Reactions
D-Fructose 6-phosphate + Orthophosphate <=> Acetyl phosphate + this compound + H2O (R00761, EC 4.1.2.22)
D-Fructose 6-phosphate + D-Glyceraldehyde 3-phosphate <=> this compound + D-Xylulose 5-phosphate (R01067, EC 2.2.1.1)
this compound + NAD+ + H2O <=> 4-Phospho-D-erythronate + NADH + H+ (R01825, EC 1.2.1.72)
Phosphoenolpyruvate + this compound + H2O <=> 2-Dehydro-3-deoxy-D-arabino-heptonate 7-phosphate + Orthophosphate (R01826, EC 2.5.1.54)
Sedoheptulose 7-phosphate + D-Glyceraldehyde 3-phosphate <=> this compound + beta-D-Fructose 6-phosphate (R01827, EC 2.2.1.2)
Sedoheptulose 1,7-bisphosphate <=> Glycerone phosphate + this compound (R01829, EC 4.1.2.13)
beta-D-Fructose 6-phosphate + D-Glyceraldehyde 3-phosphate <=> this compound + D-Xylulose 5-phosphate (R01830, EC 2.2.1.1)
Sedoheptulose 7-phosphate + D-Glyceraldehyde 3-phosphate <=> this compound + D-Fructose 6-phosphate (R08575, EC 2.2.1.2)
Reduced FMN + Oxygen <=> Dimethylbenzimidazole + this compound + H2O (R09083, EC 1.13.11.79)
D-Erythrulose 4-phosphate <=> this compound (R11333, EC 5.3.1.34)

Pathways
Pentose phosphate pathway (map00030)
Phenylalanine, tyrosine and tryptophan biosynthesis (map00400)
Carbon fixation in photosynthetic organisms (map00710)
Vitamin B6 metabolism (map00750)
Biosynthesis of various other secondary metabolites (map00997)
Biosynthesis of various antibiotics (map00998)
Biosynthesis of plant secondary metabolites (map01060)
Biosynthesis of phenylpropanoids (map01061)
Biosynthesis of alkaloids derived from shikimate pathway (map01063)
Biosynthesis of plant hormones (map01070)
Metabolic pathways (map01100)
Biosynthesis of secondary metabolites (map01110)
Microbial metabolism in diverse environments (map01120)
Carbon metabolism (map01200)
Biosynthesis of amino acids (map01230)
Biosynthesis of cofactors (map01240)

Modules
Pentose phosphate pathway (Pentose phosphate cycle) (M00004)
Pentose phosphate pathway, non-oxidative phase, fructose-6P => ribose-5P (M00007)
Shikimate pathway, phosphoenolpyruvate + erythrose-4P => chorismate (M00022)
Pyridoxal phosphate biosynthesis, erythrose-4P => pyridoxal-P (M00124)
Reductive pentose phosphate cycle (Calvin cycle) (M00165)

The compound described above: D-Erythrose 4-phosphate
KEGG compound C00279

Cross-references
CAS: 585-18-2
PubChem: 3574
ChEBI: 48153
KNApSAcK: C00007472
PDB-CCD: E4P[PDBj]
J-GLOBAL: J39.057G
